Reaction: H2O + RNA <-> AMP + RNA (SABIO-RK)

Mycoplasma pneumoniae: Acting on ester bonds (EC 3.1), nrnA (P75144). Source: Role of RecJ-like protein with 5'-3' exonuclease activity in oligo(deoxy)nucleotide degradation (PMID 21087930).
  RNA + H2O => RNA + AMP; cofactor Mg2+; rate law Michaelis-Menten; recombinant; pH 7.5, 37 °C; Km(RNA) 3.2e-07 ± 1.5e-07 M, kcat/Km(RNA) 1e+05 M^-1 s^-1, concentration(Mg2+) 0.005 M, concentration(unknown compound) 5e-09 to 2.5e-08 M, concentration(RNA) 1e-07 to 1e-05 M, kcat 0.033 ± 0.0065 s^-1
  H2O + RNA => RNA + AMP; cofactor Mn2+; rate law Michaelis-Menten; recombinant; pH 7.5, 37 °C; concentration(Mn2+) 0.005 M, kcat 0.01 ± 0.0016 s^-1, kcat/Km(RNA) 1e+04 M^-1 s^-1, concentration(unknown compound) 5e-09 to 2.5e-08 M, concentration(RNA) 1e-07 to 1e-05 M, Km(RNA) 9.6e-07 ± 4.9e-08 M
  RNA + H2O => RNA + AMP; cofactor Mn2+; rate law Michaelis-Menten; recombinant; pH 7.5, 37 °C; concentration(Mn2+) 0.005 M, concentration(RNA) 1e-07 to 1e-05 M, concentration(unknown compound) 5e-09 to 2.5e-08 M, kcat/Km(RNA) 1300 M^-1 s^-1, kcat 0.0038 ± 0.00057 s^-1, Km(RNA) 2.9e-06 ± 4.9e-07 M
Thermus thermophilus: Acting on ester bonds (EC 3.1).
  RNA + H2O => AMP + RNA; rate law Michaelis-Menten; recombinant; pH 7.5, 37 °C; Km(RNA) 0.00047 ± 5.2e-05 M, concentration(Mn2+) 0.005 M, kcat 0.097 ± 0.0094 s^-1, concentration(unknown compound) 2.5e-10 to 2.5e-07 M, kcat/Km(RNA) 210 M^-1 s^-1, concentration(RNA) 1e-05 to 0.0015 M
Thermus thermophilus: Acting on ester bonds (EC 3.1), nrnA (Q5SM25). Source: Role of RecJ-like protein with 5'-3' exonuclease activity in oligo(deoxy)nucleotide degradation (PMID 21087930).
  RNA + H2O => AMP + RNA; cofactor Mn2+; rate law Michaelis-Menten; recombinant; pH 7.5, 37 °C; kcat/Km(RNA) 1e+06 M^-1 s^-1, kcat 280 ± 18 s^-1, Km(RNA) 0.00028 ± 3.6e-05 M, concentration(RNA) 1e-05 to 0.0015 M, concentration(Mn2+) 0.005 M, concentration(unknown compound) 2.5e-10 to 2.5e-07 M
  H2O + RNA => RNA + AMP; cofactor Mn2+; rate law Michaelis-Menten; recombinant; pH 7.5, 37 °C; concentration(Mn2+) 0.005 M, concentration(unknown compound) 2.5e-10 to 2.5e-07 M, kcat/Km(RNA) 2.3e+04 M^-1 s^-1, concentration(RNA) 1e-05 to 0.0015 M, kcat 6.2 ± 0.82 s^-1, Km(RNA) 0.00027 ± 2.6e-05 M
  RNA + H2O => AMP + RNA; cofactor Mn2+; rate law Michaelis-Menten; recombinant; pH 7.5, 37 °C; Km(RNA) 0.00045 ± 6.3e-05 M, concentration(unknown compound) 2.5e-10 to 2.5e-07 M, kcat 2.5 ± 0.33 s^-1, concentration(RNA) 1e-05 to 0.0015 M, concentration(Mn2+) 0.005 M, kcat/Km(RNA) 5600 M^-1 s^-1